Organism: Arabidopsis thaliana
Source: AraCyc 15.0

Reaction steps:
1. D-glucopyranose 6-phosphate => 1D-myo-inositol 3-monophosphate (EC 5.5.1.4)
   enzyme: inositol-3-phosphate synthase, encoded by AT5G10170.1; evidence: computational
   enzyme: Ins(3)P1 synthase, encoded by AT2G22240.1; evidence: computational, experimental, PMID 18643983
   enzyme: inositol-1-phosphate synthase, encoded by AT4G39800.1; evidence: computational, experimental, PMID 12228386, 18643983
2. 1D-myo-inositol 3-monophosphate + H2O => myo-inositol + phosphate (EC 3.1.3.25)
   enzyme: inositol-1(or 4)-monophosphatase, encoded by AT4G39120.2; evidence: computational
   enzyme: inositol-1(or 4)-monophosphatase, encoded by AT1G31190.1, VTC4 (AT3G02870.1); evidence: experimental, PMID 19339506
   enzyme: myo-inositol 3-phosphate monophosphatase, encoded by HISN7 (AT4G39120.1); located in chloroplast; evidence: experimental, PMID 19339506

Genes (6): MIPS3, MIPS2, MIPS1, IMPL2, IMPL1, VTC4

This is the pathway myo-inositol biosynthesis

Identifier: PWY-2301
Pathway class: Cyclitol Biosynthesis
Linked pathways: myo-inositol -> 3-phosphoinositide biosynthesis -> D-myo-inositol (1,4,5)-trisphosphate biosynthesis
Key reactions: MYO-INOSITOL-1OR-4-MONOPHOSPHATASE-RXN
Evidence: experimental
References: PMID 14550537

Summary:
Inositol is the generic name for 1,2,3,4,5,6-cyclohexanehexol. Epimerization of the six hydroxyl groups results in nine stereoisomers. myo-Inositol is the physiologically most common tereoisomer and is abundantly (but not universally) distributed throughout much of the biological system.

myo-Inositol is an essential polyol in eukaryotes, where its phospholipid derivative phosphatidylinositol (PI) is an important constituent of phospholipid membranes. PI is also cleaved by phospholipase C to generate inositol phosphate (IP) and diacyglycerol, both of which are central cell signalling molecules.

In prokaryotes inositol is not as widely spread as in eukaryotes. While it is commonly found in archaebacteria, where its derivatives serve an important role in osmotic protection at high temperatures [PMID 12220406], it is absent (or present in very low amounts) from most eubacteria, with the exception of the Actinomycetales group, which includes the streptomycetes, corynebacteria and mycobacteria. In these organisms a phosphorylated inositol is an intermediate in the synthesis of a major thiol called mycothiol [PMID 11544359]. Mycothiol is important in maintaining the redox balance in the cell, in protection from oxidative stress, and in cysteine storage. In addition, the corynebacteria and mycobacteria produce several cell wall lipoglycans from PI. In these compounds the lipid moieties which are attached to the PI act as anchors in the cell envelope.

PI-containing molecules have been shown to be essential for growth of the fast-growing species Mycobacterium smegmatis, as mutants lacking PI synthase are not viable [PMID 10889206]. In most other eubacteria inositol compounds (small soluble molecules or lipids) are undetected or represent very minor components. Earlier work found that various strains of Escherichia coli, Salmonella enterica enterica serovar Typhimurium and Pseudomonas sp. did not contain any PI [PMID 4552305, 844323]. Later work discovered readily measurable amounts of PI and PI synthase in Pseudomonas syringae, Pantoea agglomerans, and Ice+ strains of Escherichia coli (these are strains that promote ice-nucleation) [PMID 1848220]. However, phosphatidylinositol in these Escherichia coli strains represents less than 0.01% of total phospholipid in the cells [PMID 1848220].

In all myo-inositol-producing organisms studied to date myo-inositol is produced via dephosphorylation of L-myo-inositol 1-phosphate, which is generated from glucose 6-phosphate in a rate-limiting step by L-myo-inositol 1-phosphate synthase (MIPS).
